Pathway: myo-inositol degradation into acetyl-CoA
Organism: Clostridium tetani (strain Massachusetts / E88)

Class: Polyol metabolism

Sub-pathway: acetyl-CoA from myo-inositol
Step 2 of 7: Inosose dehydratase, gene iolE (CTC_00512), UniProt Q898E6, EC 4.2.1.44
  scyllo-inosose = 3D-3,5/4-trihydroxycyclohexane-1,2-dione + H2O [RHEA:14065]
  Cofactors: glutathione, Co(2+), Mn(2+)
  Function: Catalyzes the dehydration of inosose (2-keto-myo-inositol, 2KMI or 2,4,6/3,5-pentahydroxycyclohexanone) to 3D-(3,5/4)-trihydroxycyclohexane-1,2-dione (D-2,3-diketo-4-deoxy-epi-inositol).
  Evidence for the pathway: by sequence model
Step 3 of 7: 3D-(3,5/4)-trihydroxycyclohexane-1,2-dione hydrolase, gene iolD (CTC_00510), UniProt Q898E8, EC 3.7.1.22
  3D-3,5/4-trihydroxycyclohexane-1,2-dione + H2O = 5-deoxy-D-glucuronate + H(+) [RHEA:25836]
  Cofactors: Mg(2+), thiamine diphosphate
  Function: Involved in the cleavage of the C1-C2 bond of 3D-(3,5/4)-trihydroxycyclohexane-1,2-dione (THcHDO) to yield 5-deoxy-glucuronate (5DG).
  Evidence for the pathway: by sequence model
Step 5 of 7: 5-dehydro-2-deoxygluconokinase, gene iolC (CTC_00508), UniProt Q898F0, EC 2.7.1.92
  5-dehydro-2-deoxy-D-gluconate + ATP = 6-phospho-5-dehydro-2-deoxy-D-gluconate + ADP + H(+) [RHEA:13497]
  Evidence for the pathway: by sequence model
